A compound

## Properties
  Formula: C21H20O12
  Exact mass: 464.0955
  Mol weight: 464.37

## Reactions
  UDP-glucose + Quercetin <=> UDP + this compound (R02158, EC 2.4.1.91)
  this compound + UDP-L-rhamnose <=> Rutin + UDP (R04900, EC 2.4.1.159)
  this compound + Malonyl-CoA <=> Quercetin 3-O-(6-O-malonyl-beta-D-glucoside) + CoA (R06797, EC 2.3.1.116)
  this compound + UDP-glucose <=> Quercetin 3-O-beta-D-glucosyl-(1->2)-beta-D-glucoside + UDP (R06812, EC 2.4.1.239)
  this compound + UDP-D-xylose <=> Quercetin 3-O-[beta-D-xylosyl-(1->2)-beta-D-glucoside] + UDP (R06814, EC 2.4.2.35)
  Rutin + H2O <=> this compound + beta-L-Rhamnose (R13063, EC 3.2.1.40)
  this compound + H2O <=> Quercetin + beta-D-Glucose (R13065, EC 3.2.1.21)

## Pathways
  Flavone and flavonol biosynthesis (map00944)
  Degradation of flavonoids (map00946)
  Metabolic pathways (map01100)
  Biosynthesis of secondary metabolites (map01110)

## Classification
  Lipids > PK  Polyketides > PK12 Flavonoids > PK1211 Flavones and Flavonols
  Phytochemical compounds > Flavonoids > Flavonoids > Flavonols
  Glycosides > O-glycosides > Flavonoid glycosides > Flavones and flavonols
  Dietary phytochemicals [br08012.html] > Flavonoids

Name of this compound: Isoquercitrin
KEGG compound C05623
Also called: Quercetin 3-O-glucoside; 2-(3,4-Dihidroxyphenyl)-3-(beta-D-glucofuranosyloxy)-5,7-dihydroxy-4H-1-benzopyran-4-one; Isotrifoliin

## Cross-references
  CAS: 21637-25-2
  PubChem: 7940
  LIPIDMAPS: LMPK12112086
  KNApSAcK: C00005373
  PDB-CCD: HW2[PDBj]
  NIKKAJI: J11.252F
